Pathway: D-alanine biosynthesis
Organism: Thermobifida fusca (strain YX)

Class: Amino-acid biosynthesis

Sub-pathway: D-alanine from L-alanine
Step 1 of 1: Alanine racemase, gene alr (Tfu_2606), UniProt Q47LN3, EC 5.1.1.1
  L-alanine = D-alanine [RHEA:20249]
  Cofactors: pyridoxal 5'-phosphate
  Function: Catalyzes the interconversion of L-alanine and D-alanine. May also act on other amino acids.
  Evidence for the pathway: by sequence model
